Chondroitin sulfate biosynthesis: steps and enzymes across species

Class: Glycan metabolism. Curated in 12 organisms.

Members:
- Xylosyltransferase 2 (EC 2.4.2.26), 6 proteins: L-seryl-[protein] + UDP-alpha-D-xylose = 3-O-(beta-D-xylosyl)-L-seryl-[protein] + UDP + H(+)
- Xylosyltransferase 1 (EC 2.4.2.26), 5 proteins: L-seryl-[protein] + UDP-alpha-D-xylose = 3-O-(beta-D-xylosyl)-L-seryl-[protein] + UDP + H(+)
- Dermatan-sulfate epimerase (EC 5.1.3.19), 3 proteins: chondroitin 4'-sulfate = dermatan 4'-sulfate
- Beta-1,3-galactosyltransferase 6 (EC 2.4.1.134), 2 proteins: 3-O-(beta-D-galactosyl-(1->4)-beta-D-xylosyl)-L-seryl-[protein] + UDP-alpha-D-galactose = 3-O-(beta-D-galactosyl-(1->3)-beta-D-galactosyl-(1->4)-beta-D-xylosyl)-L-seryl-[protein] + UDP + H(+)
- Xylosyltransferase sqv-6 (EC 2.4.2.26), 2 proteins: L-seryl-[protein] + UDP-alpha-D-xylose = 3-O-(beta-D-xylosyl)-L-seryl-[protein] + UDP + H(+)
- Xylosyltransferase (EC 2.4.2.26), 2 proteins: L-seryl-[protein] + UDP-alpha-D-xylose = 3-O-(beta-D-xylosyl)-L-seryl-[protein] + UDP + H(+)
- Xylosyltransferase Oxt (EC 2.4.2.26), 2 proteins: L-seryl-[protein] + UDP-alpha-D-xylose = 3-O-(beta-D-xylosyl)-L-seryl-[protein] + UDP + H(+)
- Beta-1,3-galactosyltransferase sqv-2 (EC 2.4.1.134), 1 protein: 3-O-(beta-D-galactosyl-(1->4)-beta-D-xylosyl)-L-seryl-[protein] + UDP-alpha-D-galactose = 3-O-(beta-D-galactosyl-(1->3)-beta-D-galactosyl-(1->4)-beta-D-xylosyl)-L-seryl-[protein] + UDP + H(+)
